Organism: Homo sapiens
Type: enzyme
Location: Cell membrane; Multi-pass membrane protein
General function: Involved in G-protein coupled receptor protein signaling pathway
Specific function: Beta-adrenergic receptors mediate the catecholamine- induced activation of adenylate cyclase through the action of G proteins. This receptor binds epinephrine and norepinephrine with approximately equal affinity
Domains: 7tm_1 (PF00001)

Associated metabolites
Norepinephrine (PMID 11752352, 9464897, 19110970, 18064417); Atenolol; Metoprolol; Epinephrine; Propranolol; Risperidone; Esmolol (PMID 11752352, 7612051, 7957532, 2568748, 2894187, 1975995); Betaxolol (PMID 12181453, 17513029, 2077180, 2891463, 11752352); Isoetharine (PMID 17157779, 17628611, 15917856, 16973691, 17329986); Timolol (PMID 11752352, 16315032, 10433496, 10870519, 12221524, 8864321); Sotalol (PMID 11815381, 15060759, 19259968, 8095397, 2865685, 11752352); Carteolol (PMID 11752352, 15526107, 10864881, 16160085); Labetalol (PMID 1687367, 6151824, 6355664, 7286847, 11752352, 19879818, 8104240, 7684671); Bisoprolol (PMID 1280737, 14757145, 16325050, 1676675, 1691366, 11752352); Dobutamine (PMID 12098582, 15564877, 16325050, 16627864, 11752352); Alprenolol (PMID 7678677, 7606348, 10433496, 12522078, 2828119, 11752352); Pindolol (PMID 11752352, 14608456, 1687398, 2148726, 8884690, 2907348); Isoproterenol (PMID 14734046, 15908512, 16038799, 11752352, 10722); Arbutamine (PMID 17139284, 17016423, 8723169); 8-Hydroxycarvedilol (PMID 1712335, 2575762, 2577144, 7908256); Desipramine (PMID 8741184, 12393876, 7816863, 15093822, 8730743); Acebutolol (PMID 2453744, 2568935, 16268148, 11752352); Nadolol (PMID 11752352, 7981009, 1354084, 10433496, 10606440, 7912539); Levobunolol (PMID 2891463, 7928182, 10864881, 11572462, 1351412, 2892662); Metipranolol (PMID 17139284, 17016423, 2895037, 12967722, 2885244); Fenoterol (PMID 14730417); Pirbuterol (PMID 2901958, 6143816); Bevantolol (PMID 2568629, 2858236, 6148733, 2888789, 17628611); Practolol (PMID 2871880, 30388, 6524278, 11752352); Penbutolol (PMID 6755764, 11224195, 11738481); Clenbuterol (PMID 20590599); Oxprenolol (PMID 17139284, 17016423, 6202960, 6124492, 2871880, 11752352); Nebivolol (PMID 16961165, 11752352, 17661735); Droxidopa (PMID 9464897, 19110970, 18064417); Bopindolol (PMID 11752352, 14608456, 1687398, 2148726, 8884690, 2907348); Bupranolol (PMID 19439807)

Pathways
Acebutolol Action Pathway (SMP00296); Alprenolol Action Pathway (SMP00297); Amiodarone Action Pathway (SMP00665); Amlodipine Action Pathway (SMP00376); Arbutamine Action Pathway (SMP00664); Atenolol Action Pathway (SMP00298); Betaxolol Action Pathway (SMP00299); Bevantolol Action Pathway (SMP00668); Bisoprolol Action Pathway (SMP00300); Bopindolol Action Pathway (SMP00657); Bupranolol Action Pathway (SMP00670); Carteolol Action Pathway (SMP00658); Carvedilol Action Pathway (SMP00367); Diltiazem Action Pathway (SMP00359); Disopyramide Action Pathway (SMP00325); Dobutamine Action Pathway (SMP00662); Epinephrine Action Pathway (SMP00661); Esmolol Action Pathway (SMP00301); Felodipine Action Pathway (SMP00377); Flecainide Action Pathway (SMP00331); Fosphenytoin (Antiarrhythmic) Action Pathway (SMP00326); Ibutilide Action Pathway (SMP00332); Isoprenaline Action Pathway (SMP00663); Isradipine Action Pathway (SMP00378); Labetalol Action Pathway (SMP00368); Levobunolol Action Pathway (SMP00666); Lidocaine (Antiarrhythmic) Action Pathway (SMP00328); Metipranolol Action Pathway (SMP00667); Metoprolol Action Pathway (SMP00302); Mexiletine Action Pathway (SMP00329); Muscle/Heart Contraction (SMP00588); Nadolol Action Pathway (SMP00303); Nebivolol Action Pathway (SMP00366); Nifedipine Action Pathway (SMP00379); Nimodipine Action Pathway (SMP00380); Nisoldipine Action Pathway (SMP00381); Nitrendipine Action Pathway (SMP00382); Oxprenolol Action Pathway (SMP00304); Penbutolol Action Pathway (SMP00305); Phenytoin (Antiarrhythmic) Action Pathway (SMP00327); Pindolol Action Pathway (SMP00306); Practolol Action Pathway (SMP00669); Procainamide (Antiarrhythmic) Action Pathway (SMP00324); Propranolol Action Pathway (SMP00307); Quinidine Action Pathway (SMP00323); Sotalol Action Pathway (SMP00660); Timolol Action Pathway (SMP00659); Tocainide Action Pathway (SMP00330); Verapamil Action Pathway (SMP00375)

Gene Ontology
Component: integral to membrane; intrinsic to membrane; membrane part; cell part
Function: g-protein coupled receptor activity; g-protein coupled amine receptor activity; adrenergic receptor activity; beta-adrenergic receptor activity; beta1-adrenergic receptor activity; molecular transducer activity; signal transducer activity; receptor activity; transmembrane receptor activity
Process: signaling; g-protein coupled receptor protein signaling pathway; cell surface receptor linked signaling pathway; signaling pathway

References
PMID 15164054, PMID 2825170, PMID 10477438, PMID 15358775, PMID 10212248, PMID 11052857, PMID 11854867

Protein: Beta-1 adrenergic receptor (gene ADRB1, UniProt P08588, HMDBP01632, locus 10q24-q26); also called Beta-1 adrenoceptor, Beta-1 adrenoreceptor